Carisoprodol
Homo sapiens, Comparative Toxicogenomics Database, MeSH D002328

Interactions in context:
- [CYP2C19 gene polymorphism affects the metabolism of Carisoprodol] which affects the chemical synthesis of Meprobamate (PMID 12835613)
- [CYP2C19 protein results in increased metabolism of Carisoprodol] which results in increased chemical synthesis of Meprobamate (PMID 22527345)
- Bemegride inhibits the reaction [Carisoprodol results in increased activity of [GABRA1 protein binds to GABRB2 protein binds to GABRG2 protein]] (PMID 19244096)
- Carisoprodol binds to and affects the activity of [GABRA1 protein binds to GABRB2 protein binds to GABRG2 protein] (PMID 19244096)
